Complex: Grm5-Ppp2ca complex
Organism: Rattus norvegicus
Source: CORUM 5.0

Subunits:
- Grm5
- Ppp2ca